AGAP2 (ArfGAP with GTPase domain, ankyrin repeat and PH domain 2)
Homo sapiens, PhosphoSitePlus regulatory sites

Protein type: GAP; GAP, ARF; Motility/polarity/chemotaxis; Tumor suppressor
UniProt: Q99490-2

Modified sites with a known effect (5):
- S279 phosphorylation: YSSSLPSsPNVGHRE | function: molecular association, regulation; enzymatic activity, induced | process: cell motility, altered | protein binding: Akt1 (disrupted) | PMID 18487454
- S472 phosphorylation: RNLARALsTDCTPSG | function: protein degradation; molecular association, regulation; phosphorylation | process: apoptosis, inhibited; transcription, inhibited; signaling pathway regulation | protein binding: UNC5B (induced) | note: regulates p53 stability and transcription, induces Akt  and Akt-p53 pathway | PMID 21460185
- S629 phosphorylation: THLSRVRsLDLDDWP | domain ArfGap | function: molecular association, regulation; enzymatic activity, induced | process: cell growth, altered | protein binding: NFkB-p105 (induced) | note: enhances proliferation , foci formation, and tumor progression in prostate cancer cells | PMID 19176382
- Y682 phosphorylation: ESWIRAKyEQLLFLA | domain ArfGap | function: molecular association, regulation; protein stabilization | process: apoptosis, altered; cell growth, induced | protein binding: AMPKA2 (induced) | PMID 16841086; 26001218
- Y774 phosphorylation: QGRTALFyARQAGSQ | domain Ank_2 | function: molecular association, regulation; protein stabilization | process: apoptosis, altered; cell growth, induced | protein binding: AMPKA2 (induced) | PMID 16841086; 26001218
